Network: HIV Nef to intrinsic apoptotic pathway
KEGG network element N00452, Homo sapiens
Type: Pathogen

[Definition]
Nef -| BAD

[Steps]
Step 1: Nef (nef) inhibits BAD.

[Perturbants]
  K22891 (Nef)  nef; HIV-1 protein Nef

[Genes]
  BAD; BCL2 associated agonist of cell death (GeneID 572)

[Network maps]
  Apoptosis (nt06524)
  Human immunodeficiency virus 1 (HIV-1) (nt06161)

[Pathways]
  Human immunodeficiency virus 1 infection (hsa05170)

[Diseases]
  HIV infection (H01563)

[References]
  Cummins NW and Badley AD. Mechanisms of HIV-associated lymphocyte apoptosis: 2010. Cell Death Dis 1:e99 (2010) doi:10.1038/cddis.2010.77
  Gougeon ML. Apoptosis as an HIV strategy to escape immune attack. Nat Rev Immunol 3:392-404 (2003) doi:10.1038/nri1087
